Organism: Nitrosospira multiformis (strain ATCC 25196 / NCIMB 11849 / C 71)

Member: 3-demethoxyubiquinol 3-hydroxylase, gene coq7 (Nmul_A0341), UniProt Q2YC72, EC 1.14.99.60
  a 5-methoxy-2-methyl-3-(all-trans-polyprenyl)benzene-1,4-diol + AH2 + O2 = a 3-demethylubiquinol + A + H2O [RHEA:50908]
  Cofactors: Fe cation
  Location: Cell membrane; Peripheral membrane protein
  Function: Catalyzes the hydroxylation of 2-nonaprenyl-3-methyl-6-methoxy-1,4-benzoquinol during ubiquinone biosynthesis.
  Evidence for the pathway: by sequence model
Member: 4-hydroxybenzoate octaprenyltransferase, gene ubiA (Nmul_A2611), UniProt Q2Y5S3, EC 2.5.1.39
  all-trans-octaprenyl diphosphate + 4-hydroxybenzoate = 4-hydroxy-3-(all-trans-octaprenyl)benzoate + diphosphate [RHEA:27782]
  Cofactors: Mg(2+)
  Location: Cell inner membrane; Multi-pass membrane protein
  Function: Catalyzes the prenylation of para-hydroxybenzoate (PHB) with an all-trans polyprenyl group. Mediates the second step in the final reaction sequence of ubiquinone-8 (UQ-8) biosynthesis, which is the condensation of the polyisoprenoid side chain with PHB, generating the first membrane-bound Q intermediate 3-octaprenyl-4-hydroxybenzoate.
  Evidence for the pathway: by sequence model
Member: Probable chorismate pyruvate-lyase, gene ubiC (Nmul_A2612), UniProt Q2Y5S2, EC 4.1.3.40
  chorismate = 4-hydroxybenzoate + pyruvate [RHEA:16505]
  Location: Cytoplasm
  Function: Removes the pyruvyl group from chorismate, with concomitant aromatization of the ring, to provide 4-hydroxybenzoate (4HB) for the ubiquinone pathway.
  Evidence for the pathway: by sequence model
Member: 3-octaprenyl-4-hydroxybenzoate carboxy-lyase, gene ubiD (Nmul_A2610), UniProt Q2Y5S4, EC 4.1.1.98
  a 4-hydroxy-3-(all-trans-polyprenyl)benzoate + H(+) = a 2-(all-trans-polyprenyl)phenol + CO2 [RHEA:41680]
  Cofactors: prenylated FMN, Mn(2+)
  Location: Cell membrane; Peripheral membrane protein
  Evidence for the pathway: by sequence model
Member: Ubiquinone/menaquinone biosynthesis C-methyltransferase UbiE, gene ubiE (Nmul_A2269), UniProt Q2Y6R0, EC 2.1.1.163, 2.1.1.201
  a 2-demethylmenaquinol + S-adenosyl-L-methionine = a menaquinol + S-adenosyl-L-homocysteine + H(+) [RHEA:42640]
  a 2-methoxy-6-(all-trans-polyprenyl)benzene-1,4-diol + S-adenosyl-L-methionine = a 5-methoxy-2-methyl-3-(all-trans-polyprenyl)benzene-1,4-diol + S-adenosyl-L-homocysteine + H(+) [RHEA:28286]
  Evidence for the pathway: by sequence model
Member: Ubiquinone biosynthesis O-methyltransferase, gene ubiG (Nmul_A2186), UniProt Q2Y6Z3, EC 2.1.1.222, 2.1.1.64
  a 3-demethylubiquinol + S-adenosyl-L-methionine = a ubiquinol + S-adenosyl-L-homocysteine + H(+) [RHEA:44380]
  a 3-(all-trans-polyprenyl)benzene-1,2-diol + S-adenosyl-L-methionine = a 2-methoxy-6-(all-trans-polyprenyl)phenol + S-adenosyl-L-homocysteine + H(+) [RHEA:31411]
  Function: O-methyltransferase that catalyzes the 2 O-methylation steps in the ubiquinone biosynthetic pathway.
  Evidence for the pathway: by sequence model

Pathway: ubiquinone biosynthesis (cofactor biosynthesis) in Nitrosospira multiformis (strain ATCC 25196 / NCIMB 11849 / C 71).
